Transcription factor: TBR1 (T-box brain transcription factor 1)
Species: Homo sapiens
Database: OmniPath curated transcription factor targets

Targets, with the resources that list them (3):
- AUTS2 (activator of transcription and developmental regulator AUTS2): CollecTRI, ExTRI, NTNU.Curated, SIGNOR; PMID 20615956
- FEZF2 (FEZ family zinc finger 2): CollecTRI, ExTRI, Pavlidis2021, SIGNOR; PMID 21228164, 21285371
- RELN (reelin): CollecTRI, DoRothEA, Pavlidis2021, TRRUST; PMID 10749215, 19165920
